OAS3
Organism: Homo sapiens
Identifier: Q9Y6K5
Protein name: 2'-5'-oligoadenylate synthase 3

Regulation collected from pathway and interaction resources:
- Transcription factors without a cited paper, each regulates transcription of OAS3: IRF9 [ARACNe-GTEx, JASPAR, KEGG, DoRothEA confidence B]; STAT1 [ARACNe-GTEx, ENCODE-proximal, KEGG, PAZAR, DoRothEA confidence A]; STAT2 [ENCODE-proximal, HOCOMOCO, KEGG, ReMap, DoRothEA confidence B]
- Binding partners, no direction known: GTPBP4 [HINT, InnateDB; PMID 21903422, 30833792]; ZNF622 [HINT, InnateDB; PMID 21903422, 30833792]

Intercellular roles and location: ecm, extracellular, intracellular